Pathway: AMP biosynthesis via salvage pathway
Organism: Acaryochloris marina (strain MBIC 11017)

Class: Purine metabolism

Sub-pathway: AMP from adenine
Step 1 of 1: Adenine phosphoribosyltransferase, gene apt (AM1_2945), UniProt B0CBF7, EC 2.4.2.7
  AMP + diphosphate = 5-phospho-alpha-D-ribose 1-diphosphate + adenine [RHEA:16609]
  Location: Cytoplasm
  Evidence for the pathway: by sequence model
